A lipid-related gene of Homo sapiens (LIPID MAPS Proteome Database).

EC Number: 4.1.1.33
Summary: The enzyme mevalonate pyrophosphate decarboxylase catalyzes the conversion of mevalonate pyrophosphate into isopentenyl pyrophosphate in one of the early steps in cholesterol biosynthesis. It decarboxylates and dehydrates its substrate while hydrolyzing ATP. [provided by RefSeq, Jul 2008]
Biophysicochemical Properties: Kinetic parameters: KM=7.4 uM for (R)-5-diphosphomevalonate ; KM=0.32 mM for ATP ;
Catalytic Activity: ATP + (R)-5-diphosphomevalonate = ADP + phosphate + isopentenyl diphosphate + CO(2).
Function: Performs the first committed step in the biosynthesis of isoprenes.
Pathway: Steroid biosynthesis; cholesterol biosynthesis.
Similarity: Belongs to the diphosphomevalonate decarboxylase family.
Subunit: Homodimer.
Tissue Specificity: Expressed in heart, skeletal muscle, lung, liver, brain, pancreas, kidney and placenta.
KEGG pathways: Terpenoid backbone biosynthesis
Reactome pathways: Activation of gene expression by SREBF (SREBP)
GO function: ATP binding (IEA); Hsp70 protein binding (IPI); diphosphomevalonate decarboxylase activity (IDA); protein homodimerization activity (IDA)
GO process: cellular protein metabolic process (TAS); cholesterol biosynthetic process (NAS); dolichol-linked oligosaccharide biosynthetic process (TAS); dolichyl diphosphate biosynthetic process (TAS); isopentenyl diphosphate biosynthetic process, mevalonate pathway (IEA); isoprenoid biosynthetic process (IDA); positive regulation of cell proliferation (IMP); post-translational protein modification (TAS); protein N-linked glycosylation via asparagine (TAS); small molecule metabolic process (TAS)
GO component: cytosol (IDA)
Domains: Diphosphomevalonate decarboxylase; Diphosphomevalonate/phosphomevalonate decarboxylase; GHMP kinase N-terminal domain; GHMP kinase, C-terminal domain; Ribosomal protein S5 domain 2-type fold; Ribosomal protein S5 domain 2-type fold, subgroup

Together, these records describe MVD, mevalonate (diphospho) decarboxylase (Homo sapiens).